Slc22a6 (MGI:MGI:892001)
Organism: Mus musculus
Type: Gene Ontology causal activity model

Annotated activities:
- Slc22a6 acts causally upstream of or within monoatomic anion transport [direct assay: PMID 10751225]
- Slc22a6 acts causally upstream of or within transmembrane transport [sequence orthology: PMID 16024787]
- Slc22a6 has transmembrane transporter activity [sequence orthology: PMID 16024787]
Other statements:
- Slc22a6 (located in plasma membrane) [sequence similarity: PMID 9045672]